P5NPSP
Organism: Homo sapiens
Source: Phosphatome, family

Members (5):
- NT5C3A, NT5C3B, PHOSPHO1, PHOSPHO2, PSPH